Type: protein
Organism: Homo sapiens

Targets:
[this protein] up-regulates the quantity of O-palmitoyl-L-carnitine (small molecule) by chemical modification. PMID 14517221
[this protein] up-regulates the quantity of coenzyme A(4-) (small molecule) by chemical modification. PMID 14517221
[this protein] down-regulates the quantity of (R)-carnitine (small molecule) by chemical modification. PMID 14517221
[this protein] down-regulates the quantity of palmitoyl-CoA(4-) (small molecule) by chemical modification. PMID 14517221

Regulator: CPT1C
Identifier: Q8TCG5
Protein name: Palmitoyl thioesterase CPT1C